Automatic matches of the figure's words to Homo sapiens gene names (unchecked): ALAS1, GATA1, ALAS2

Caption: TR2/TR4-mediated regulatory pathway in heme biosynthesis. Created by BioGDP.com [33]
Paper: Orphan Nuclear Receptors TR2 and TR4 in Erythropoiesis: From Mechanisms to Therapies. Yunlong Liu, et al. Biomolecules. 2025 Jun;15(6). PMC12191391, F4
Pathway figure: TR2/TR4-mediated regulatory pathway in heme biosynthesis
